Mining of transcriptome identifies CD109 and LRP12 as possible biomarkers and deregulation mechanism of T cell receptor pathway in Acute Myeloid Leukemia
Mining of transcriptome identifies CD109 and LRP12 as possible biomarkers and deregulation mechanism of T cell receptor pathway in Acute Myeloid Leukemia. EbyNesar StellaGlory Deepak Shyl, et al. Heliyon. 2022 Oct;8(10):e11123. PMC9589179, F7

Proposed model of Co-stimulatory and Co-inhibitory immune checkpoint molecules in AML. The mechanism is activated by the presentation of antigen (Red circle) by MHC-II of the APC/tumour cells to the TCR of T cell. Other co-regulatory interactions occur simultaneously as depicted. The down regulated genes are labelled white (CD28, CD226 and TLT2) and red label denotes those which show deleterious mutation in the domain region. CTLA-4 competes with CD28, thereby sending negative signals. Mutation in the domain regions of B7-H3 might disrupt its interaction with TLT2. Hence all the positive signals might be prohibited and activation of negative signals resulting in inhibition of immune response.

Automatic matches of the figure's words to Homo sapiens gene names (unchecked): CD80, CD86, FGL1, CD28, LAG3, APC, TIGIT, CD226, CD96, BTLA, CEACAM1
